MNXR202627: reaction in the MetaNetX namespace

Reaction: L-alanine (MNXM1105732) + 5-(3,3-dimethylguanidino)-2-oxopentanoate (MNXM814631) = pyruvate (MNXM23) + N(omega),N(omega)-dimethyl-L-arginine (MNXM4046)
Mass and charge balanced.
Compounds:
- L-alanine (MNXM1105732; chebi:57972), C3H7NO2, charge 0, SMILES C[C@H]([NH3+])C(=O)[O-]
- 5-(3,3-dimethylguanidino)-2-oxopentanoate (MNXM814631; chebi:197301), C8H15N3O3, charge 0, SMILES CN(C)C(=[NH2+])NCCCC(=O)C(=O)[O-]
- pyruvate (MNXM23; chebi:15361), C3H3O3, charge -1, SMILES CC(=O)C(=O)[O-]
- N(omega),N(omega)-dimethyl-L-arginine (MNXM4046; chebi:58326), C8H19N4O2, charge 1, SMILES CN(C)C(=[NH2+])NCCC[C@H]([NH3+])C(=O)[O-]

The same reaction in each source database:
- Rhea 77303: N(omega),N(omega)-dimethyl-L-arginine + pyruvate = 5-(3,3-dimethylguanidino)-2-oxopentanoate + L-alanine
